Putative magnesium transporter YhiD (yhiD, b3508, UniProt P0AFV2)

Organism: Escherichia coli K-12 MG1655
General function: transport
Specific function: Could be involved in magnesium uptake.

Gene Ontology
Function: integral component of membrane; plasma membrane; transport